# AREG-overexpression to PI3K signaling pathway
KEGG network element N00285, Homo sapiens
Type: Variant

[Definition]
AREG* -> EGFR -> PI3K -> PIP3 -> AKT -> S6K

[Steps]
Step 1: AREG* activates EGFR.
Step 2: EGFR activates PI3K (PIK3CA, PIK3CB, PIK3CD).
Step 3: PI3K leads to PIP3 (Phosphatidylinositol-3, 4, 5-trisphosphate).
Step 4: PIP3 activates AKT (AKT1, AKT2, AKT3).
Step 5: AKT activates S6K (RPS6KB1, RPS6KB2).

[Variants]
  374v1 (AREG*)  AREG overexpression

[Metabolites]
  Phosphatidylinositol-3,4,5-trisphosphate (C05981)

[Genes]
  AREG; amphiregulin (GeneID 374)
  EGFR; epidermal growth factor receptor (GeneID 1956)
  PIK3CA; phosphatidylinositol-4,5-bisphosphate 3-kinase catalytic subunit alpha (GeneID 5290)
  PIK3CB; phosphatidylinositol-4,5-bisphosphate 3-kinase catalytic subunit beta (GeneID 5291)
  PIK3CD; phosphatidylinositol-4,5-bisphosphate 3-kinase catalytic subunit delta (GeneID 5293)
  AKT1; AKT serine/threonine kinase 1 (GeneID 207)
  AKT2; AKT serine/threonine kinase 2 (GeneID 208)
  AKT3; AKT serine/threonine kinase 3 (GeneID 10000)
  RPS6KB1; ribosomal protein S6 kinase B1 (GeneID 6198)
  RPS6KB2; ribosomal protein S6 kinase B2 (GeneID 6199)

[Network maps]
  Colorectal cancer (nt06260)
  PI3K signaling (cancer) (nt06214)

[Pathways]
  Colorectal cancer (hsa05210)

[Diseases]
  Colorectal cancer (H00020)

[References]
  Dasari A and Messersmith WA. New strategies in colorectal cancer: biomarkers of response to epidermal growth factor receptor monoclonal antibodies and potential therapeutic targets in phosphoinositide 3-kinase and mitogen-activated protein kinase pathways. Clin Cancer Res 16:3811-8 (2010) doi:10.1158/1078-0432.CCR-09-2283
  Hutchinson RA et al. Epidermal growth factor receptor immunohistochemistry: new opportunities in metastatic colorectal cancer. J Transl Med 13:217 (2015) doi:10.1186/s12967-015-0531-z
  Yarom N and Jonker DJ. The role of the epidermal growth factor receptor in the mechanism and treatment of colorectal cancer. Discov Med 11:95-105 (2011)
